Allura Red AC Dye
Homo sapiens, Comparative Toxicogenomics Database, MeSH C005915

Allura Red AC Dye results in increased expression of mRNA:
- CYP1A1, CYP1B1, TPH1 (PMID 36539404)

Allura Red AC Dye binds to protein:
- ALB (PMID 24500342)

Allura Red AC Dye results in decreased activity of protein:
- ESR1 (PMID 22562034)

Interactions in context:
- HNMT gene SNP affects the susceptibility to [6-hydroxy-5-((p- sulfophenyl)azo)-2-naphthalenesulfonic acid disodium salt co-treated with azo rubin S co-treated with quinoline yellow co-treated with Allura Red AC Dye co-treated with Sodium Benzoate] (PMID 20551163)
- Allura Red AC Dye inhibits the reaction [IYD protein results in increased metabolism of Monoiodotyrosine] (PMID 33352258)
- Allura Red AC Dye promotes the reaction [TNF protein results in increased phosphorylation of MYL9 protein] (PMID 36539404)
- Allura Red AC Dye promotes the reaction [TNF protein results in increased expression of MYLK mRNA] (PMID 36539404)
- SLC6A3 gene SNP affects the susceptibility to [6-hydroxy-5-((p- sulfophenyl)azo)-2-naphthalenesulfonic acid disodium salt co-treated with azo rubin S co-treated with quinoline yellow co-treated with Allura Red AC Dye co-treated with Sodium Benzoate] (PMID 20551163)
- Allura Red AC Dye results in increased expression of and results in increased phosphorylation of TP53 protein (PMID 37719200)
- triptolide inhibits the reaction [Allura Red AC Dye results in increased expression of TPH1 mRNA] (PMID 36539404)

Effects on cell and tissue processes:
- [HNMT gene SNP affects the susceptibility to [6-hydroxy-5-((p- sulfophenyl)azo)-2-naphthalenesulfonic acid disodium salt co-treated with azo rubin S co-treated with quinoline yellow co-treated with Allura Red AC Dye co-treated with Sodium Benzoate]] which affects behavior (PMID 20551163)
- [SLC6A3 gene SNP affects the susceptibility to [6-hydroxy-5-((p- sulfophenyl)azo)-2-naphthalenesulfonic acid disodium salt co-treated with azo rubin S co-treated with quinoline yellow co-treated with Allura Red AC Dye co-treated with Sodium Benzoate]] which affects behavior (PMID 20551163)
- Allura Red AC Dye results in increased DNA catabolic process, endonucleolytic, in HCT116 Cells (PMID 37719200)
- Allura Red AC Dye affects icosanoid metabolic process, in Neutrophils (PMID 29290353)
- [Allura Red AC Dye affects icosanoid metabolic process] which results in increased abundance of F2-Isoprostanes, in Neutrophils (PMID 29290353)
- Allura Red AC Dye affects leukotriene metabolic process, in Neutrophils (PMID 29290353)
- [Allura Red AC Dye affects leukotriene metabolic process] which results in increased abundance of Leukotriene B4, in Neutrophils (PMID 29290353)
- Allura Red AC Dye results in increased leukotriene production involved in inflammatory response, in Neutrophils (PMID 29290353)
- Allura Red AC Dye results in increased prostaglandin production involved in inflammatory response, in Neutrophils (PMID 29290353)
- Allura Red AC Dye results in increased reactive oxygen species metabolic process, in Pancreas, Cell Line, Tumor (PMID 36539404)
- [Allura Red AC Dye results in increased reactive oxygen species metabolic process] which results in increased abundance of Reactive Oxygen Species, in Pancreas, Cell Line, Tumor, Intracellular Space (PMID 36539404)
- [Allura Red AC Dye results in increased serotonin secretion] which results in increased secretion of Serotonin, in Pancreas, Cell Line, Tumor (PMID 36539404)
- triptolide inhibits the reaction [[Allura Red AC Dye results in increased serotonin secretion] which results in increased secretion of Serotonin], in Pancreas, Cell Line, Tumor (PMID 36539404)
- Allura Red AC Dye results in decreased viral process, in Muscles, Cell Line, Tumor (PMID 31167919)
